Zymosan
Lymnaea stagnalis, Comparative Toxicogenomics Database, MeSH D015054

Zymosan results in increased activity of protein:
- SOD1 (PMID 15859235)

Zymosan results in increased expression of:
- SOD1 (PMID 15859235)
